Automatic matches of the figure's words to Homo sapiens gene names (unchecked): POLA2, UVSSA, XRCC1, ERCC1, OGG1, CETN2, PRIM1, LIG3, ERCC6, POLA1, RPA3, PRIM2, RPA4, ERCC4, RAD52, RAD23B, PNKP, POLB, USP7, APEX1, PARP1, POLG, ERCC8, NEDD8, XRCC4, ATRX, RPA1, LIG4, XRCC5, DDB2, XPC, ERCC2, ERCC5, POLD3, RPA2, TP53BP1, DDB1, XAB2, MNAT1, XRCC6, ERCC3, MSH4, MRE11, H2AX, HMCES, NUDT16L1, RAD51, RBX1, POLD2, MSH5, CDK7, CHAF1A, USP28, WRN, UIMC1, ATM, BRCA1, CCNH, ABL1, CHAF1B, EP300, HMGN1, BRIP1, POLD4, NBN, RAD50, DNA2, MDC1, PCNA, POLD1, UBE2H, MLH1, EXO1, RBBP8, BARD1, BRCA2, UBE2N, MLH3, MSH6, LIG1, PALB2, PMS2, MSH2, POLR2A, RFC4, POLK, TOP2A, RFC1, POLE4, MSH3, PMS1, BRCC3, TOP2B, RFC2, ABRAXAS1, POLE2, POLE, RFC3, BLM, POLE3

Caption: . Interactome of DNA repair genes. (a, b) The major DNA repair pathways of DNA damage on one strand (a) or double strands (b). (c) The interactome of BRCA1 generated by Cytoscape 3.7.2 using the data from IPA and reference mining. (d) The interactome of DNA damage repair genes. The network was generated by the software IPA with manual check. In the figure, orange dots labeled as “others” indicate that the proteins play a role in multiple DNA repair pathways. BER: base excision repair; BRCA1: breast cancer type 1 susceptibility protein; HR: homologous recombination; IPA: Ingenuity Pathway Analysis; MMR: mismatch repair; NER: nucleotide excision repair; NHEJ: non-homologous end joining.
Paper: Mass spectrometry-based protein‒protein interaction techniques and their applications in studies of DNA damage repair. Zhen CHEN, et al. J Zhejiang Univ Sci B. 2021 Jan 15;22(1):1-20. PMC7818012, F2
Pathway figure: Mass spectrometry-based protein‒protein interaction techniques and their applications in studies of DNA damage repair
